A tailoring enzyme of natural product biosynthesis.

Organism: Streptomyces peucetius ATCC 27952
Cluster: 25-hydroxy peucemycin (MIBiG BGC0002964)

Reaction 1: hydroxylation
  CC/C=C/c1c2oc(cc1=O)CC(=O)OCC(=C\C(=C\CC)CC)/C=C/C(O)C2O => CC/C=C(/C=C1/C=C/C(O)C(O)c2oc(cc(=O)c2/C=C/C(C)O)CC(=O)OC1)CC
  reaction SMARTS: [#6:1]-[#6:2]\[#6:3]=[#6:4]\[c:5]1[c:6]-2[o:7][c:8](-[#6:9]-[#6:10](=[O:11])-[#8:12]-[#6:13]/[#6:14](=[#6:15]\[#6:16](\[#6:17]-[#6:18])=[#6:19]\[#6:20]-[#6:21])/[#6:22]=[#6:23]/[#6:24](-[#8:25])-[#6:26]-2-[#8:27])[c:28][c:29]1=[O:30]>>[#6:1]-[#6:2]\[#6:3]=[#6:4](/[#6:5]-[#6:6])\[#6:7]=[#6:8]-1/[#6:9]-[#8:10]-[#6:11](=[O:12])-[#6:13]-[c:14]2[c:15][c:16](=[O:17])[c:18](\[#6:19]=[#6:20]\[#6:21](-[#6:22])-[#8:23])[c:24]([o:25]2)-[#6:26](-[#8:27])-[#6:28](-[#8:29])/[#6:30]=[#6:31]/1
  evidence: Knock-out studies; doi:10.1007/s00253-023-12385-8

References: doi:10.1007/s00253-023-12385-8

The enzyme is PeuJ, FMN-dependent monooxygenase (MITE MITE0000147; genpept ATW47938.1).